Organism: Streptomyces coelicolor (strain ATCC BAA-471 / A3(2) / M145)

Member: GTP 3',8-cyclase, gene moaA (SCO1821), UniProt Q9RJ47, EC 4.1.99.22
  GTP + AH2 + S-adenosyl-L-methionine = (8S)-3',8-cyclo-7,8-dihydroguanosine 5'-triphosphate + 5'-deoxyadenosine + L-methionine + A + H(+) [RHEA:49576]
  Cofactors: [4Fe-4S] cluster
  Function: Catalyzes the cyclization of GTP to (8S)-3',8-cyclo-7,8-dihydroguanosine 5'-triphosphate.
  Evidence for the pathway: by sequence model
Member: Cyclic pyranopterin monophosphate synthase, gene moaC (SCO3180), UniProt Q9RKA8, EC 4.6.1.17
  (8S)-3',8-cyclo-7,8-dihydroguanosine 5'-triphosphate = cyclic pyranopterin phosphate + diphosphate [RHEA:49580]
  Function: Catalyzes the conversion of (8S)-3',8-cyclo-7,8-dihydroguanosine 5'-triphosphate to cyclic pyranopterin monophosphate (cPMP).
  Evidence for the pathway: by sequence model

Pathway: molybdopterin biosynthesis (cofactor biosynthesis) in Streptomyces coelicolor (strain ATCC BAA-471 / A3(2) / M145).
